Dasatinib
organism not stated, Comparative Toxicogenomics Database, MeSH D000069439

Dasatinib results in decreased activity of protein:
- EPHA2, KIT, PDGFRB, PTK2 (PMID 21128601)
- ABL1, LYN (PMID 17114238)
- SRC (PMID 21633166)

Dasatinib results in decreased activity of protein mutant form:
- BCR (PMID 20222756)

Dasatinib binds to protein:
- CSF1R (PMID 20045709)

Effects on cell and tissue processes:
- Dasatinib results in increased MAPK cascade (PMID 20222756)
